MNXR144121: reaction in the MetaNetX namespace

Reaction: UDP (MNXM1102128) + 2,5-Dimethyl-4-oxo-4,5-dihydro-3-furanyl beta-D-glucopyranoside (MNXM17938) + H(+) (MNXM1) = UDP-alpha-D-glucose (MNXM1364019) + 4-hydroxy-2,5-dimethyl-furan-3(2H)-one (MNXM727073)
Mass and charge balanced.
Compounds:
- UDP (MNXM1102128; chebi:58223), C9H11N2O12P2, charge -3, SMILES O=C1C=CN([C@@H]2O[C@H](COP(=O)([O-])OP(=O)([O-])[O-])[C@@H](O)[C@H]2O)C(=O)N1
- 2,5-Dimethyl-4-oxo-4,5-dihydro-3-furanyl beta-D-glucopyranoside (MNXM17938; chebi:177786), C12H18O8, charge 0, SMILES CC1=C(O[C@@H]2O[C@H](CO)[C@@H](O)[C@H](O)[C@H]2O)C(=O)C(C)O1
- H(+) (MNXM1; mnx:PROTON), H, charge 1, SMILES [H+]
- UDP-alpha-D-glucose (MNXM1364019; chebi:58885), C15H22N2O17P2, charge -2, SMILES O=C1C=CN([C@@H]2O[C@H](COP(=O)([O-])OP(=O)([O-])O[C@H]3O[C@H](CO)[C@@H](O)[C@H](O)[C@H]3O)[C@@H](O)[C@H]2O)C(=O)N1
- 4-hydroxy-2,5-dimethyl-furan-3(2H)-one (MNXM727073; chebi:76247), C6H8O3, charge 0, SMILES CC1=C(O)C(=O)C(C)O1
EC numbers: 2.4.1.M28

The same reaction in each source database:
- MetaCyc RXN-9577: UDP-alpha-D-glucose + furaneol => furaneol glucopyranoside + UDP + H+
- ModelSEED rxn45741: UDP-glucose + 4-hydroxy-2,5-dimethyl-3(2H)-furanone = UDP + 2,5-dimethyl-4-hydroxy-3(2H)-furanone 6'O-malonyl-beta-D-glucopyranoside
